Pathway: glycolysis
Organism: Xylella fastidiosa (strain M12)

Class: Carbohydrate degradation

Sub-pathway: D-glyceraldehyde 3-phosphate and glycerone phosphate from D-glucose
Step 2 of 4: Glucose-6-phosphate isomerase, gene pgi (Xfasm12_0200), UniProt B0U1Q5, EC 5.3.1.9
  alpha-D-glucose 6-phosphate = beta-D-fructose 6-phosphate [RHEA:11816]
  Location: Cytoplasm
  Function: Catalyzes the reversible isomerization of glucose-6-phosphate to fructose-6-phosphate.
  Evidence for the pathway: by sequence model

Sub-pathway: D-glyceraldehyde 3-phosphate from glycerone phosphate
Step 1 of 1: Triosephosphate isomerase, gene tpiA (Xfasm12_0267), UniProt B0U1W3, EC 5.3.1.1
  D-glyceraldehyde 3-phosphate = dihydroxyacetone phosphate [RHEA:18585]
  Location: Cytoplasm
  Function: Involved in the gluconeogenesis. Catalyzes stereospecifically the conversion of dihydroxyacetone phosphate (DHAP) to D-glyceraldehyde-3-phosphate (G3P).
  Evidence for the pathway: by sequence model

Sub-pathway: pyruvate from D-glyceraldehyde 3-phosphate
Step 3 of 5: 2,3-bisphosphoglycerate-dependent phosphoglycerate mutase, gene gpmA (Xfasm12_1072), UniProt B0U2F2, EC 5.4.2.11
  (2R)-2-phosphoglycerate = (2R)-3-phosphoglycerate [RHEA:15901]
  Evidence for the pathway: by sequence model
